peptidyl-Lys metalloendopeptidase
EC 3.4.24.20
Class: Hydrolases > Acting on peptide bonds (peptidases) > Metalloendopeptidases
Also called: Armillaria mellea neutral proteinase; peptidyllysine metalloproteinase

## Reaction
* Preferential cleavage in proteins: -Xaa!Lys- (in which Xaa may be Pro)

## Comment
* From the honey fungus Armillaria mellea. In peptidase family M35 (deuterolysin family).

## Orthologs
* peptidyl-Lys metalloendopeptidase (MEP, K08646)

## History
* EC 3.4.24.20 created 1978 as EC 3.4.99.32, transferred 1992 to EC 3.4.24.20 (EC 3.4.99.30 created 1978, incorporated 1992)

## References
* Doonan S et al. The primary structure of aspartate aminotransferase from pig heart muscle. Digestion with a proteinase having specificity for lysine residues. Biochem J 149:497-506 (1975) PMID:1239277
* Lewis WG et al. Specificity and inhibition studies of Armillaria mellea protease. Biochim Biophys Acta 522:551-60 (1978) PMID:23849
